EC 4.4.1.30: phycobiliprotein beta-cysteine-155 phycobilin lyase (BRENDA)
Reaction: [C-phycocyanin beta-subunit]-Cys155-phycocyanobilin = apo-[C-phycocyanin beta-subunit] + (2R,3E)-phycocyanobilin
Class: Lyases > Carbon-sulfur lyases > Carbon-sulfur lyases (only sub-subclass identified to date)
Synonyms: all5339, cpcT, CpcT1, CpeT1, phycobiliprotein lyase CpcT

Protein:
- Arthrospira platensis, Arthrospira platensis FACHB314 [Zhang 2014]
- cpcT (B1XI94); Synechococcus sp. [Shen 2006]
- cpcT1 (Q8YLF9); Nostoc sp., Nostoc sp. PCC 7120 [Zhang 2012, Zhao 2007, Zhou 2014]
- cpeS (Q9ALZ8); Microchaete diplosiphon [Biswas 2011]
- cpeT (E3SMK9); Prochlorococcus phage P-HM1 [Gasper 2017]

Reaction and mechanism:
- [C-phycocyanin beta-subunit]-Cys155-phycocyanobilin = apo-[C-phycocyanin beta-subunit] + (2R,3E)-phycocyanobilin ((1)); Nostoc sp. [Zhao 2007]
- [phycoerythrocyanin beta-subunit]-Cys155-phycocyanobilin = apo-[phycoerythrocyanin beta-subunit] + (2R,3E)-phycocyanobilin ((2)); Nostoc sp. [Zhao 2007]

Natural substrates and products:
- apo-[C-phycocyanin beta-subunit] + (2R,3E)-phycocyanobilin -> [C-phycocyanin beta-subunit]-Cys155-phycocyanobilin; Nostoc sp., Nostoc sp. PCC 7120 [Zhao 2007]
- apo-[phycoerythrocyanin beta-subunit] + (2R,3E)-phycocyanobilin -> [phycoerythrocyanin beta-subunit]-Cys155-phycocyanobilin; Nostoc sp., Nostoc sp. PCC 7120 [Zhao 2007]

Substrates and products:
- isoform CpcT1 cannot bind phycobilin; Nostoc sp., Nostoc sp. PCC 7120 [Zhang 2012]
- the enzyme specifically binds bilins with a reduced 15,16-double bond. The complex with phycoerythrobilin is highly stable and displays a strong red fluorescence. CpeT does not transfer phycoerythrobilin to the host phycobiliprotein beta-subunit but is able to assist the host layse; Prochlorococcus phage P-HM1 [Gasper 2017]
- apo-[C-phycocyanin beta-subunit] + (2R,3E)-phycocyanobilin -> [C-phycocyanin beta-subunit]-Cys155-phycocyanobilin; Arthrospira platensis, Arthrospira platensis FACHB314 [Zhang 2014]
- apo-[phycocyanin beta-subunit] + phycocyanobilin -> [phycocyanin beta-subunit]-Cys153-phycocyanobilin (product: CpcT is a phycocyanobilin lyase that specifically attaches phycocyanobilin to Cys153 of the phycocyanin beta-subunit); Synechococcus sp. [Shen 2006]
- apo-[phycocyanin beta-subunit] + phycocyanobilin -> [phycocyanin beta-subunit]-Cys155-phycocyanobilin; Nostoc sp., Nostoc sp. PCC 7120 [Zhang 2012]
- apo-[phycoerythrin alpha-subunit] + phycoerythrobilin -> [phycoerythrin beta-subunit]-Cys82-phycoerythrobilin (product: CpeS bilin lyase ligates phycoerythrobilin at both Cys82 and Cys139 of phycoerythrin alpha-subunit, but very inefficiently); Microchaete diplosiphon [Biswas 2011]

Cofactors:
- the in vitro reconstitutions required no cofactors; Nostoc sp. [Zhao 2007]

Function:
- physiological function (cpcT null mutant contains 40% less phycocyanin than wild type and produces smaller phycobilisomes with red-shifted absorbance and fluorescence emission maxima. Phycocyanin from the cpcT mutant has an absorbance maximum at 634 nm compared with 626 nm for the wild-type. The phycocyanin beta-subunit from the cpcT mutant has slightly smaller apparent molecular weight on SDS-PAGE. No phycocyanobilin chromophore is bound to the peptide containing Cys153 derived from the phycocyanin beta-subunit of the cpcT mutant); Synechococcus sp. [Shen 2006]
- physiological function (enzyme specifically binds phycoerythrobilin in vitro leading to a tight complex. The complex is not directly able to transfer phycoerythrobilin to the host phycobiliprotein beta-subunit. However, it can assist the host lyase CpeS in its function); Prochlorococcus phage P-HM1 [Gasper 2017]

Variants:
- chemical modification of arginine, histidine, tryptophan, lysine and amino acid carboxyl groups of isoform CpcT1 decreases activity to 30-84% of wild-type; Nostoc sp. [Zhang 2012]
- C116S (in vitro assay,11% of wild-type activity); Nostoc sp. [Zhang 2012]
- C137S (in vitro assay, 11% of wild-type activity); Nostoc sp. [Zhang 2012]
- D163A lyase activity is less than 5% compared to wild-type enzyme; Nostoc sp. [Zhou 2014]
- D163V lyase activity is less than 5% compared to wild-type enzyme; Nostoc sp. [Zhou 2014]
- D63N lyase activity is about 70% compared to wild-type enzyme; Nostoc sp. [Zhou 2014]
- E111Q lyase activity is about 75% compared to wild-type enzyme; Nostoc sp. [Zhou 2014]
- H33F (in vitro assay, 14% of wild-type activity); Nostoc sp. [Zhang 2012]
- K87M lyase activity is about 70% compared to wild-type enzyme; Nostoc sp. [Zhou 2014]
- M118A lyase activity is about 25% compared to wild-type enzyme; Nostoc sp. [Zhou 2014]
- N83A lyase activity is about 35% compared to wild-type enzyme; Nostoc sp. [Zhou 2014]
- Q55A lyase activity is about 30% compared to wild-type enzyme; Nostoc sp. [Zhou 2014]
- R141I lyase activity is about 15% compared to wild-type enzyme; Nostoc sp. [Zhou 2014]
- R66A (in vitro assay, 15% of wild-type activity); Nostoc sp. [Zhang 2012]
- R68A lyase activity is about 10% compared to wild-type enzyme; Nostoc sp. [Zhou 2014]
- R97A (in vitro assay, 37% of wild-type activity. Contrary to wild-type,a great deal of alpha helix is involved in circular dichroism); Nostoc sp. [Zhang 2012]
- S150A lyase activity is about 125% compared to wild-type enzyme; Nostoc sp. [Zhou 2014]
- S161V lyase activity is about 105% compared to wild-type enzyme; Nostoc sp. [Zhou 2014]
- W13S (in vitro assay, 22% of wild-type activity. Contrary to wild-type,a great deal of alpha helix is involved in circular dichroism); Nostoc sp. [Zhang 2012]
- W175S (in vitro assay, 14% of wild-type activity); Nostoc sp. [Zhang 2012]
- Y59A lyase activity is about 35% compared to wild-type enzyme; Nostoc sp. [Zhou 2014]
- Y65F lyase activity is less than 5% compared to wild-type enzyme; Nostoc sp. [Zhou 2014]

Subunits:
- x * 22800, calculated from sequence; Arthrospira platensis [Zhang 2014]
- dimer at the concentration of 0.003 mM, the enzyme is mostly monomeric in the absence of phycocyanobilin, but it tends to dimerize in the presence of 0.006 mM phycocyanobilin; Nostoc sp. [Zhou 2014]
- monomer at the concentration of 0.003 mM, the enzyme is mostly monomeric in the absence of phycocyanobilin, but it tends to dimerize in the presence of 0.006 mM phycocyanobilin; Nostoc sp. [Zhou 2014]

Molecular weight:
- 22800 Da (x * 22800, calculated from sequence); Arthrospira platensis [Zhang 2014]

pH optimum:
- 7.2 (assay at); Nostoc sp. [Zhao 2007]

Temperature optimum:
- 37 °C (assay at); Nostoc sp. [Zhao 2007]

pI:
- 5.29 (calculated from sequence); Arthrospira platensis [Zhang 2014]

Crystal structure:
- crystal structure of the apoenzyme and its complex with phycocyanobilin at 1.95 and 2.50 A resolution; Nostoc sp. [Zhou 2014]
- to 1.8 A resolution; Prochlorococcus phage P-HM1 [Gasper 2017]

Cloning:
- expression in Escherichia coli; Arthrospira platensis, Nostoc sp., Microchaete diplosiphon [Zhang 2014, Zhao 2007, Biswas 2011]
- overexpression in Escherichia coli BL21(DE3); Nostoc sp. [Zhou 2014]

Names used:
- all5339; Nostoc sp. [Zhao 2007]
- cpcT; Synechococcus sp., Nostoc sp. [Shen 2006, Zhao 2007]
- CpcT1; Nostoc sp. [Zhang 2012]
- CpeT; Prochlorococcus phage P-HM1 [Gasper 2017]
- CpeT1; Nostoc sp. [Zhao 2007]
- PhiCpeT; Prochlorococcus phage P-HM1 [Gasper 2017]
- phycobiliprotein lyase CpcT; Nostoc sp. [Zhou 2014]

References:
[Zhang 2012] Zhang, J.; Sun, Y.; Zhao, K.; Zhou, M. Identification of amino acid residues essential to the activity of lyase CpcT1 from Nostoc sp. PCC7120 (2012), Gene, 511, 88-95.
[Zhang 2014] Zhang, R.; Feng, X.T.; Wu, F.; Ding, Y.; Zang, X.N.; Zhang, X.C.; Yuan, D.Y.; Zhao, B.R. Molecular cloning and expression analysis of a new bilin lyase: the cpcT gene encoding a bilin lyase responsible for attachment of phycocyanobilin to Cys-153 on the beta-subunit of phycocyanin in Arthrospira platensis FACHB314 (2014), Gene, 544, 191-197.
[Shen 2006] Shen, G.; Saunee, N.; Williams, S.; Gallo, E.; Schluchter, W.; Bryant, D. Identification and characterization of a new class of bilin lyase: The cpcT gene encodes a bilin lyase responsible for attachment of phycocyanobilin to Cys-153 on the beta-subunit of phycocyanin in Synechococcus sp. PCC 7002 (2006), J. Biol. Chem., 281, 17768-17778.
[Zhao 2007] Zhao, K.; Zhang, J.; Tu, J.; Böhm, S.; Plöscher, M.; Eichacker, L.; Bubenzer, C.; Scheer, H.; Wang, X.; Zhou, M. Lyase activities of CpcS- and CpcT-like proteins from Nostoc PCC7120 and sequential reconstitution of binding sites of phycoerythrocyanin and phycocyanin beta-subunits (2007), J. Biol. Chem., 282, 34093-34103.
[Biswas 2011] Biswas, A.; Boutaghou, M.; Alvey, R.; Kronfel, C.; Cole, R.; Bryant, D.; Schluchter, W. Characterization of the activities of the CpeY, CpeZ, and CpeS bilin lyases in phycoerythrin biosynthesis in Fremyella diplosiphon strain UTEX 481 (2011), J. Biol. Chem., 286, 35509-35521.
[Zhou 2014] Zhou, W.; Ding, W.L.; Zeng, X.L.; Dong, L.L.; Zhao, B.; Zhou, M.; Scheer, H.; Zhao, K.H.; Yang, X. Structure and mechanism of the phycobiliprotein lyase CpcT (2014), J. Biol. Chem., 289, 26677-26689.
[Gasper 2017] Gasper, R.; Schwach, J.; Hartmann, J.; Holtkamp, A.; Wiethaus, J.; Riedel, N.; Hofmann, E.; Frankenberg-Dinkel, N. Distinct features of cyanophage-encoded T-type phycobiliprotein lyase PhiCpeT The role of auxiliary metabolic genes (2017), J. Biol. Chem., 292, 3089-3098 .